Kinetic measurements of one enzymatic reaction
Mycobacterium tuberculosis: pantoate---beta-alanine ligase (EC 6.3.2.1), panC (P9WIL5). Source: Steady-State and Pre-Steady-State Kinetic Analysis of Mycobacterium tuberculosis Pantothenate Synthetase (PMID 11669627).
  forward direction; rate law Ping Pong Bi Bi; recombinant; pH 7.8, 25 °C; kcat/Km(Glycine) 0.6 M^-1 s^-1, concentration(ATP) 0.01 M, concentration((R)-Pantoate) 0.005 M, Km(Glycine) 0.084 ± 0.037 M, kcat 0.05 ± 0.01 s^-1

Reaction: ATP + Glycine + (R)-Pantoate <-> Diphosphate + AMP + Pantoylglycine (SABIO-RK)